Pathway figure: Engulfment of apoptotic tumor cells induces LAP to inhibit type I IFN response and polarize tumor associated macrophages toward the immunosuppressive M2 phenotype
Paper: LC3-Associated Phagocytosis (LAP): A Potentially Influential Mediator of Efferocytosis-Related Tumor Progression and Aggressiveness. Patrick F. Asare, et al. Front Oncol. 2020;10:1298. PMC7422669, F3
Text mining of the figure suggests these Homo sapiens genes: TAM, LAP, IL1B, IFNG

Caption: Engulfment of apoptotic tumor cells induces LAP to inhibit type I IFN response and polarize tumor associated macrophages toward the immunosuppressive M2 phenotype. This process leads to suppressed TIL function, reduced anti-tumor response and ultimately, sustained tumor survival. LAP deficiency leads to polarization of TAMs toward the pro-inflammatory M1 phenotype and stimulation of a STING-dependent type I IFN response, which enhances TIL function and expression of IFNγ to inhibit tumor growth. Taken together, these mechanisms suggest that targeting the LAP pathway may have therapeutic potential. IFN, interferon; TIL, tumor-infiltrating lymphocytes; STING, stimulator of interferon genes; IFNγ, interferon gamma. *Created with BioRender.
